PTPA
Organism: Homo sapiens
Modification: dephosphorylation
Protein name: Serine/threonine-protein phosphatase 2A activator

Substrates and sites (the sources may list a subunit or partner of the modifying enzyme):
- AKT1: Ser473 [SIGNOR; PMID 21159657]